N-(3-(2-dimethylamino)ethoxy-4-methoxyphenyl)-2'-methyl-4'-(5-methyl-1,2,4-oxadiazol-3-yl)-(1,1'-biphenyl)-4-carboxamide
Homo sapiens, Comparative Toxicogenomics Database, MeSH C108531

Interactions in context:
- N-(3-(2-dimethylamino)ethoxy-4-methoxyphenyl)-2'-methyl-4'-(5-methyl-1,2,4-oxadiazol-3-yl)-(1,1'-biphenyl)-4-carboxamide binds to and results in increased activity of HTR1B protein (PMID 9303567)
- N-(3-(2-dimethylamino)ethoxy-4-methoxyphenyl)-2'-methyl-4'-(5-methyl-1,2,4-oxadiazol-3-yl)-(1,1'-biphenyl)-4-carboxamide binds to and results in increased activity of HTR1D protein (PMID 9303567)
